Ortholog: disintegrin and metalloproteinase domain-containing protein 11
KEGG ortholog K16067
Symbol: ADAM11
EC: 3.4.24.-

Functional classification
KEGG Orthology (KO) > Brite Hierarchies > Protein families: metabolism > Peptidases and inhibitors
Peptidases and inhibitors > Metallo peptidases > Family M12: astacin/adamalysin family

Genes in model organisms
Homo sapiens (human): ADAM11
Mus musculus (house mouse): Adam11
Rattus norvegicus (rat): Adam11
Danio rerio (zebrafish): adam11

References
Wolfsberg TG et al. ADAM, a novel family of membrane proteins containing A Disintegrin And Metalloprotease domain: multipotential functions in cell-cell and cell-matrix interactions. J Cell Biol 131:275-8 (1995) PMID:7593158
